A lipid-related gene of Macaca mulatta (LIPID MAPS Proteome Database).

The entry described above is Atp10a, ATPase, class V, type 10A (Macaca mulatta).